# ApoA signalling
Organism: Mus musculus
Source: CellChatDB v2

Ligand -> receptor pairs (+ joins subunits):
- Apoa1 -> Abca1 (cell-cell contact; PMID 20064972)
- Apoa1 -> Amn+Cubn (cell-cell contact)
- Apoa1 -> Trem2+Tyrobp (cell-cell contact; PMID 27477018)
- Apoa2 -> Trem2+Tyrobp (cell-cell contact; PMID 27477017)

Ligand-side genes: Apoa1 (Apolipoprotein A-I); Apoa2 (Apolipoprotein A-II)
Receptor genes: Abca1 (Phospholipid-transporting ATPase ABCA1); Amn (Protein amnionless); Cubn (Cubilin); Trem2 (Triggering receptor expressed on myeloid cells 2); Tyrobp (TYRO protein tyrosine kinase-binding protein)